MNXR194585: reaction in the MetaNetX namespace

Reaction: IC-asc-C7-CoA (MNXM1128542) + diphosphate (MNXM11) + AMP (MNXM728294) = IC-asc-C7 (MNXM156699) + ATP (MNXM3) + CoA (MNXM727276)
Mass and charge balanced.
Compounds:
- IC-asc-C7-CoA (MNXM1128542; chebi:166976), C43H59N8O22P3S, charge -4, SMILES C[C@H](CCCCC(=O)SCCNC(=O)CCNC(=O)[C@H](O)C(C)(C)COP(=O)([O-])OP(=O)([O-])OC[C@H]1O[C@@H](N2C=NC3=C2N=CN=C3N)[C@H](O)[C@@H]1OP(=O)([O-])[O-])O[C@@H]1O[C@@H](C)[C@H](OC(=O)C2=CNC3=C2C=CC=C3)C[C@H]1O
- diphosphate (MNXM11; chebi:33019), HO7P2, charge -3, SMILES [H]OP(=O)([O-])OP(=O)([O-])[O-]
- AMP (MNXM728294; chebi:456215), C10H12N5O7P, charge -2, SMILES NC1=NC=NC2=C1N=CN2[C@@H]1O[C@H](COP(=O)([O-])[O-])[C@@H](O)[C@H]1O
- IC-asc-C7 (MNXM156699; chebi:140800), C22H28NO7, charge -1, SMILES C[C@H](CCCCC(=O)[O-])O[C@@H]1O[C@@H](C)[C@H](OC(=O)C2=CNC3=C2C=CC=C3)C[C@H]1O
- ATP (MNXM3; chebi:30616), C10H12N5O13P3, charge -4, SMILES NC1=NC=NC2=C1N=CN2[C@@H]1O[C@H](COP(=O)([O-])OP(=O)([O-])OP(=O)([O-])[O-])[C@@H](O)[C@H]1O
- CoA (MNXM727276; chebi:57287), C21H32N7O16P3S, charge -4, SMILES CC(C)(COP(=O)([O-])OP(=O)([O-])OC[C@H]1O[C@@H](N2C=NC3=C2N=CN=C3N)[C@H](O)[C@@H]1OP(=O)([O-])[O-])[C@@H](O)C(=O)NCCC(=O)NCCS

The same reaction in each source database:
- Rhea 66252: IC-asc-C7 + ATP + CoA = IC-asc-C7-CoA + AMP + diphosphate
